Organism: Homo sapiens
Modification: phosphorylation

Substrates and sites (the sources may list a subunit or partner of the modifying enzyme):
ACACA: Ser80 [HPRD, KEA, PhosphoSite, SIGNOR; PMID 18212344, 18669648, 18707149, 18767875, 19651622, 20068231, 20166139, 2900138, 7907095, 11052978, 12015362, 29899443]
ACSS2: Ser659 [SIGNOR; PMID 28820290]
ALDH2: Thr356 [SIGNOR; PMID 30375985]
AMOTL1: Ser793 [PhosphoSite, SIGNOR; PMID 25373897]
ARMC10: Ser45 [PhosphoSite, SIGNOR; PMID 30631047]
ATG9A: Ser761 [PhosphoSite, SIGNOR; PMID 25266655]
BAIAP2: Ser366 [SIGNOR; PMID 19933840, 22137581]
CCNY: Ser326 [SIGNOR; PMID 32723157]
CDC27: Ser379 [SIGNOR; PMID 22137581]
CFTR: Ser737 [HPRD, PhosphoSite, SIGNOR, phosphoELM; PMID 19095655]; Ser768 [SIGNOR; PMID 19095655]
CHKA: Ser279 [SIGNOR; PMID 34929314]
CRTC2: Ser170 [SIGNOR; PMID 21892142]; Ser171 [SIGNOR; PMID 20577053]
CRY1: Ser71 [SIGNOR; PMID 19833968, 21892142]; Ser280 [SIGNOR; PMID 19833968]
CSNK1E: Ser389 [HPRD, KEA, PhosphoSite, SIGNOR, phosphoELM; PMID 17525164]
CTBP1: Ser158 [SIGNOR; PMID 23291169]
CTH: Ser346 [SIGNOR; PMID 37922764]; Thr355 [SIGNOR; PMID 37922764]
DNMT1: Ser714 [SIGNOR; PMID 28143904]
EEF2K: Ser398 [SIGNOR; PMID 22669845]
EPM2A: Ser25 [PhosphoSite, SIGNOR; PMID 21728993]
FH: Ser75 [PhosphoSite, SIGNOR, Sparser; PMID 28628081, 29930302]
FOXO3: Thr179 [PhosphoSite, SIGNOR; PMID 17711846]; Ser399 [SIGNOR; PMID 17711846]; Ser413 [PhosphoSite, SIGNOR; PMID 17711846, 22848740]; Ser555 [PhosphoSite, SIGNOR; PMID 17711846]; Ser588 [SIGNOR; PMID 17711846]; Ser626 [PhosphoSite, SIGNOR; PMID 17711846]
GAPDH: Ser122 [SIGNOR; PMID 26626483]
GBF1: Thr1337 [HPRD, PhosphoSite, SIGNOR, Sparser; PMID 18063581, 24728583]
GLI1: Ser102 [PhosphoSite, SIGNOR; PMID 26190112]; Ser408 [PhosphoSite, SIGNOR; PMID 26190112, 26843621]; Thr1074 [PhosphoSite, SIGNOR; PMID 26190112]
GYS1: Ser8 [SIGNOR; PMID 22233421]
GYS2: Ser8 [SIGNOR; PMID 22233421]
HAT1: Ser190 [PhosphoSite, SIGNOR; PMID 28143904]
HDAC5: Ser259 [SIGNOR; PMID 21892142]; Ser498 [SIGNOR; PMID 21892142]
HDAC7: Ser155 [SIGNOR; PMID 21892142]; Ser358 [SIGNOR; PMID 21892142]
HIPK2: Thr119 [SIGNOR; PMID 23871434]; Ser121 [PhosphoSite, SIGNOR; PMID 23871434]; Thr1116 [SIGNOR; PMID 23871434]
HNF4A: Ser303 [SIGNOR; PMID 12740371]
KCNA5: Ser559 [SIGNOR; PMID 30279167]; Ser592 [PhosphoSite, SIGNOR; PMID 30279167]
KLC2: Ser582 [HPRD, PhosphoSite, SIGNOR, phosphoELM; PMID 21725060]
KPNA2: Ser105 [SIGNOR; PMID 15342649]
LIPE: Ser855 [SIGNOR; PMID 9636039]
MAPT: Ser214 [SIGNOR; PMID 21204788]; Thr231 [PhosphoSite, SIGNOR; PMID 21204788]; Ser262 [PhosphoSite, SIGNOR; PMID 21204788]; Ser352 [SIGNOR; PMID 21204788]; Ser396 [PhosphoSite, SIGNOR; PMID 21204788]; Ser420 [SIGNOR; PMID 21204788]
MCU: Ser57 [SIGNOR; PMID 30858581]
MFF: Ser155 [SIGNOR; PMID 26816379]; Ser172 [PhosphoSite, SIGNOR, Sparser; PMID 26816379, 32714603]
MTOR: Ser1261 [SIGNOR; PMID 31186373]
NEDD4L: Ser795 [PhosphoSite, SIGNOR; PMID 21501591]
NOS3: Thr495 [SIGNOR; PMID 24379783]; Ser1177 [HPRD, KEA, PhosphoSite, REACH, SIGNOR, phosphoELM; PMID 10376603, 11696579, 12446767, 12791703, 16043647, 16126727, 11729179, 18303014, 21597006]
NR2C2: Ser351 [SIGNOR; PMID 21478464]
PAK2: Ser20 [SIGNOR; PMID 22137581]
PAQR3: Thr32 [PhosphoSite, SIGNOR; PMID 26834238]
PDHA1: Ser295 [PhosphoSite, SIGNOR; PMID 33022274]; Ser314 [PhosphoSite, SIGNOR; PMID 33022274]
PFKFB2: Ser466 [HPRD, KEA, PhosphoSite, SIGNOR, phosphoELM; PMID 12853467, 17924679, 18669648, 18767875, 19413330, 19651622, 20068231, 1322130, 11069105, 20640476]
PFKFB3: Ser461 [HPRD, KEA, PhosphoSite, SIGNOR, phosphoELM; PMID 12065600, 9836440]
PIKFYVE: Ser307 [SIGNOR; PMID 23905686]
PLD1: Ser505 [PhosphoSite, SIGNOR; PMID 20231899]
PPARGC1A: Thr178 [SIGNOR; PMID 17609368, 20640476]; Ser539 [SIGNOR; PMID 17609368, 20640476]
PPP1R12C: Ser452 [HPRD, PhosphoSite, SIGNOR; PMID 22137581]
PPP1R3C: Ser33 [PhosphoSite, SIGNOR; PMID 19171932]
PRPS1: Ser180 [PhosphoSite, SIGNOR; PMID 29074724]
PRPS2: Ser180 [SIGNOR; PMID 29074724]
RAF1: Ser259 [KEA, PhosphoSite, SIGNOR; PMID 10576742, 11971957, 11997508, 12801936]; Ser621 [HPRD, KEA, PhosphoSite, SIGNOR, phosphoELM; PMID 11971957, 19007248, 19651622, 20068231, 20166139, 9091312, 9710607]
RB1: Ser811 [SIGNOR; PMID 19217427]
RBBP7: Ser314 [SIGNOR; PMID 28143904]
RPTOR: Ser722 [PhosphoSite, SIGNOR; PMID 18439900]
RRN3: Ser635 [PhosphoSite, SIGNOR; PMID 19815529]
SCN5A: Thr101 [PhosphoSite, SIGNOR; PMID 30759345, 33410863]
SIRT7: Thr153 [PhosphoSite, SIGNOR; PMID 27511885]
SLC12A1: Ser122 [SIGNOR; PMID 17341212]
SLC12A2: Ser77 [PhosphoSite, SIGNOR; PMID 24702155]
SLC9A3: Ser555 [SIGNOR; PMID 38047302]; Ser563 [SIGNOR; PMID 38047302]
SREBF1: Ser396 [SIGNOR, Sparser; PMID 21459323, 23825667]
TBC1D1: Ser237 [PhosphoSite, SIGNOR, Sparser; PMID 17995453, 27826658]
TP53: Ser15 [REACH, RLIMS-P, SIGNOR; PMID 15866171, 23476055, 23589839]
TSC2: Ser1387 [PhosphoSite, REACH, SIGNOR; PMID 16959574, 30250195]
TXNIP: Ser308 [PhosphoSite, SIGNOR; PMID 23453806]
ULK1: Ser317 [SIGNOR, Sparser; PMID 19584320, 21205641, 27325266, 28295473]; Ser556 [PhosphoSite, RLIMS-P, SIGNOR, Sparser; PMID 19584320, 21205641, 25980607, 32168879]; Ser638 [HPRD, PhosphoSite, SIGNOR, phosphoELM; PMID 19584320, 21205641]
VASP: Thr278 [HPRD, PhosphoSite, SIGNOR, Sparser, phosphoELM; PMID 17082196, 20191567]; Ser322 [SIGNOR; PMID 21945940]
YAP1: Ser94 [PhosphoSite, SIGNOR, Sparser; PMID 29366442, 32271880, 25751140]
YBX2: Thr115 [SIGNOR; PMID 37860762]
ZNF692: Ser470 [SIGNOR; PMID 17097062]

Enzyme: PRKAB2
Protein name: 5'-AMP-activated protein kinase subunit beta-2